# DNA replication licensing factor MCM2
KEGG ortholog K02540
Symbol: MCM2
EC: 5.6.2.3

[Pathways]
- DNA replication (map03030)
- Homologous recombination (map03440)
- Cell cycle (map04110)
- Cell cycle - yeast (map04111)
- Meiosis - yeast (map04113)

[Diseases]
- Deafness, autosomal dominant (H00604)

[Functional classification]
- KEGG Orthology (KO) > Brite Hierarchies > Protein families: genetic information processing > DNA replication proteins
- KEGG Orthology (KO) > Brite Hierarchies > Protein families: genetic information processing > Chromosome and associated proteins
- Enzymes > 5. Isomerases > 5.6  Isomerases altering macromolecular conformation > 5.6.2  Enzymes altering nucleic acid conformation > 5.6.2.3  DNA 5'-3' helicase
- DNA replication proteins > Eukaryotic type > DNA Replication Initiation Factors > pre-RC (pre-replication complex)
- Chromosome and associated proteins > Eukaryotic type > Centrosome formation proteins > Other centrosome associated proteins

[Genes in model organisms]
- Homo sapiens (human): MCM2
- Mus musculus (house mouse): Mcm2
- Drosophila melanogaster (fruit fly): Mcm2
- Caenorhabditis elegans (nematode): mcm-2
- Saccharomyces cerevisiae (budding yeast): MCM2
- Arabidopsis thaliana (thale cress): MCM2
- Rattus norvegicus (rat): Mcm2
- Danio rerio (zebrafish): mcm2
- Schizosaccharomyces pombe (fission yeast): mcm2
- Oryza sativa japonica (Japanese rice): MCM2

[Cross-references]
- COG: COG1241
- GO: 0042555

[References]
- Stuermer A et al. Mouse pre-replicative complex proteins colocalise and interact with the centrosome. Eur J Cell Biol 86:37-50 (2007) doi:10.1016/j.ejcb.2006.09.002
- Todorov IT et al. A human nuclear protein with sequence homology to a family of early S phase proteins is required for entry into S phase and for cell division. J Cell Sci 107 ( Pt 1):253-65 (1994) PMID:8175912
